Organism: Homo sapiens
Type: enzyme
General function: Involved in proton-transporting ATPase activity, rotational mechanism
Domains: vATP-synt_E (PF01991)

Associated metabolites
Adenosine triphosphate; ADP; Phosphate; Water

Gene Ontology
Component: macromolecular complex; protein complex; proton-transporting two-sector atpase complex, catalytic domain
Function: transmembrane transporter activity; substrate-specific transmembrane transporter activity; ion transmembrane transporter activity; cation transmembrane transporter activity; inorganic cation transmembrane transporter activity; monovalent inorganic cation transmembrane transporter activity; hydrogen ion transmembrane transporter activity; transporter activity; proton-transporting atpase activity, rotational mechanism
Process: atp biosynthetic process; atp synthesis coupled proton transport; metabolic process; nitrogen compound metabolic process; cellular nitrogen compound metabolic process; nucleobase, nucleoside, nucleotide and nucleic acid metabolic process; nucleobase, nucleoside and nucleotide metabolic process; nucleoside phosphate metabolic process; nucleotide metabolic process; purine nucleotide metabolic process; purine nucleotide biosynthetic process; purine nucleoside triphosphate biosynthetic process; purine ribonucleoside triphosphate biosynthetic process

References
PMID 10591208

Protein: Putative uncharacterized protein ATP6V1E1 (gene ATP6V1E1, UniProt P36543, HMDBP09534, locus 22pter-q11.2|22q11.1); also called SubName: cDNA FLJ51833, highly similar to Homo sapiens ATPase, H+ transporting, lysosomal 31kDa, V1 subunit E1 (ATP6V1E1), transcript variant 2, mRNA